MNXR156110: 3 hydroxyacyl CoA dehydratase 3 hydroxy 5Z 8Z tetradec dienyl CoA

Reaction: S 3 hydroxy 5Z 8Z tetradecedienyl CoA (MNXM1091791) = Trans cis cis tetradec 2 5 8 trienoyl CoA (MNXM1094261) + H2O (WATER)
Not balanced or not checked.
Compounds:
- S 3 hydroxy 5Z 8Z tetradecedienyl CoA (MNXM1091791; biggM:3hhd58coa)
- Trans cis cis tetradec 2 5 8 trienoyl CoA (MNXM1094261; biggM:td58_2_coa)
- H2O (WATER; mnx:WATER), H2O, charge 0, SMILES [H]O[H]

The same reaction in each source database:
- BiGG ECOAH36 (3 hydroxyacyl CoA dehydratase 3 hydroxy 5Z 8Z tetradec dienyl CoA): H2O H2O + Trans cis cis tetradec 2 5 8 trienoyl CoA = S  3 hydroxy  5Z 8Z  tetradecedienyl CoA
